MNXR192208: alkanesulfonate,reduced-FMN:oxygen oxidoreductase

Reaction: FMNH2 (MNXM1107623) + an alkanesulfonate (MNXM729199) + O2 (MNXM735438) = FMN (MNXM1364147) + an aldehyde (MNXM277) + sulfite (MNXM726339) + H2O (WATER)
Not balanced or not checked.
Compounds:
- FMNH2 (MNXM1107623; chebi:57618), C17H21N4O9P, charge -2, SMILES CC1=C(C)C=C2C(=C1)NC1=C(NC(=O)NC1=O)N2C[C@H](O)[C@H](O)[C@H](O)COP(=O)([O-])[O-]
- an alkanesulfonate (MNXM729199; chebi:134249), CH2O3S*, charge -1, SMILES [*]CS(=O)(=O)[O-]
- O2 (MNXM735438; chebi:15379), O2, charge 0, SMILES O=O
- FMN (MNXM1364147; chebi:17621), C17H21N4O9P, charge 0, SMILES CC1=C(C)C=C2C(=C1)N=C1C(=O)NC(=O)N=C1N2C[C@H](O)[C@H](O)[C@H](O)COP(=O)(O)O
- an aldehyde (MNXM277; chebi:17478), CHO*, charge 0, SMILES [*]C=O
- sulfite (MNXM726339; chebi:17359), O3S, charge -2, SMILES O=S([O-])[O-]
- H2O (WATER; mnx:WATER), H2O, charge 0, SMILES [H]O[H]
EC numbers: 1.14.14.5 (alkanesulfonate monooxygenase)

The same reaction in each source database:
- KEGG R07210 (alkanesulfonate,reduced-FMN:oxygen oxidoreductase): Alkanesulfonate + Reduced FMN + Oxygen <=> Aldehyde + FMN + Sulfite + H2O
